Pentose Phosphate Pathway in Escherichia coli str. K-12 substr. MG1655
Subsystem of Ecoli-GEM, a genome-scale metabolic model of Escherichia coli str. K-12 substr. MG1655. It holds 12 reactions and 14 genes.

reaction | equation | compartment | EC | gene rule | PMID
G6PDH2r: Glucose 6-phosphate dehydrogenase | D-Glucose 6-phosphate + NADP+ ⇌ 6-phospho-D-glucono-1,5-lactone + H+ + NADPH | cytosol | 1.1.1.363, 1.1.1.49 | zwf | -
PGL: 6-phosphogluconolactonase | 6-phospho-D-glucono-1,5-lactone + H2O → 6-Phospho-D-gluconate + H+ | cytosol | 3.1.1.31 | pgl | -
EDD: 6-phosphogluconate dehydratase | 6-Phospho-D-gluconate → 2-Dehydro-3-deoxy-D-gluconate 6-phosphate + H2O | cytosol | 4.2.1.12 | edd | -
EDA: 2-dehydro-3-deoxy-phosphogluconate aldolase | 2-Dehydro-3-deoxy-D-gluconate 6-phosphate → Glyceraldehyde 3-phosphate + Pyruvate | cytosol | 4.1.2.14, 4.1.2.55 | eda | -
TALA: Transaldolase | Glyceraldehyde 3-phosphate + Sedoheptulose 7-phosphate ⇌ D-Erythrose 4-phosphate + D-Fructose 6-phosphate | cytosol | 2.2.1.2 | talB or talA | -
FBA3: Sedoheptulose 1,7-bisphosphate D-glyceraldehyde-3-phosphate-lyase | Sedoheptulose 1,7-bisphosphate ⇌ Dihydroxyacetone phosphate + D-Erythrose 4-phosphate | cytosol | 4.1.2.13 | fbaA | -
TKT2: Transketolase | D-Erythrose 4-phosphate + D-Xylulose 5-phosphate ⇌ D-Fructose 6-phosphate + Glyceraldehyde 3-phosphate | cytosol | 2.2.1.1 | tktA or tktB | -
TKT1: Transketolase | Alpha-D-Ribose 5-phosphate + D-Xylulose 5-phosphate ⇌ Glyceraldehyde 3-phosphate + Sedoheptulose 7-phosphate | cytosol | 2.2.1.1 | tktA or tktB | -
PFK_3: Phosphofructokinase (s7p) | ATP + Sedoheptulose 7-phosphate → ADP + H+ + Sedoheptulose 1,7-bisphosphate | cytosol | 2.7.1.11 | pfkA | -
GND: Phosphogluconate dehydrogenase | 6-Phospho-D-gluconate + NADP+ → CO2 + NADPH + D-Ribulose 5-phosphate | cytosol | 1.1.1.44, 1.1.1.351 | gnd | -
RPE: Ribulose 5-phosphate 3-epimerase | D-Ribulose 5-phosphate ⇌ D-Xylulose 5-phosphate | cytosol | 5.1.3.1 | rpe | -
RPI: Ribose-5-phosphate isomerase | Alpha-D-Ribose 5-phosphate ⇌ D-Ribulose 5-phosphate | cytosol | 5.3.1.6 | rpiA or rpiB | -